Pathway figure: Integrated model of oxidative-stress-mediated Beta-cell dysfunction in type 1 diabetes and mechanisms of polyphenol-mediated protection
Paper: Polyphenol-Mediated Modulation of Oxidative Stress Pathways in Type 1 Diabetes: A Systematic Review. Alan Ho, et al. Antioxidants (Basel). 2026 Jun;15(6). PMC13295557, F1

Caption: Integrated model of oxidative-stress-mediated β-cell dysfunction in type 1 diabetes and mechanisms of polyphenol-mediated protection. Autoimmune β-cell destruction, proinflammatory cytokines, chronic hyperglycemia, and mitochondrial reactive oxygen species (ROS) overproduction converge to drive chronic oxidative stress. This promotes lipid peroxidation, protein oxidation, DNA damage, NF-κB activation, and mitochondrial dysfunction, leading to impaired insulin secretion, β-cell apoptosis, loss of glucose homeostasis, and microvascular complications. Polyphenols (such as resveratrol, quercetin, curcumin, and epigallocatechin gallate) counter these processes via ROS scavenging, activation of the Nrf2/Keap1 pathway, inhibition of NF-κB signaling, mitochondrial protection, and improved insulin signaling, collectively preserving β-cell function and metabolic homeostasis. Created in BioRender. Mittal, R. (2026) https://BioRender.com/uov2sb8 (accessed on 1 May 2026). Abbreviations: AGE, advanced glycation end product; ATP, adenosine triphosphate; CAT, catalase; EGCG, epigallocatechin gallate; GLUT4, glucose transporter type 4; GSH, reduced glutathione; HO-1, heme oxygenase-1; IL-1β, interleukin-1 beta; IκB, inhibitor of nuclear factor kappa B; Keap1, Kelch-like ECH-associated protein 1; NF-κB, nuclear factor kappa B; NQO1, NAD(P)H quinone dehydrogenase 1; Nrf2, nuclear factor erythroid 2-related factor 2; RAGE, receptor for advanced glycation end products; ROS, reactive oxygen species; SOD, superoxide dismutase; T1D, type 1 diabetes; TNF-α, tumor necrosis factor alpha
